Reaction: PMF (MNXM01) [side 1] + loliose (MNXM5813) [side 1] = PMF (MNXM01) [side 2] + loliose (MNXM5813) [side 2]
Mass and charge balanced. Transport between compartments.
Compounds:
- PMF (MNXM01; mnx:PMF), H, charge 1, SMILES [H+]
- loliose (MNXM5813; chebi:50661), C18H32O16, charge 0, SMILES OC[C@H]1O[C@H](O[C@@H]2[C@@H](O)[C@@H](O[C@]3(CO)O[C@H](CO)[C@@H](O)[C@@H]3O)O[C@H](CO)[C@H]2O)[C@H](O)[C@@H](O)[C@H]1O

The same reaction in each source database:
- ModelSEED: H+ [outside] + alpha-D-Gal-(1->3)-alpha-D-Gal-(1->2)-beta-D-Fru [outside] = H+ [inside] + alpha-D-Gal-(1->3)-alpha-D-Gal-(1->2)-beta-D-Fru [inside]

Names: TRANS-RXNAVI-26524.ce.brachyexp.CPD-10682_CPD-10682

Source identifiers: ModelSEED rxn29561
MetaNetX MNXR178848
